cysteine desulfurase (Cysteine desulfurase IscS, iscS, UniProt A6V0U8)

Organism: Pseudomonas paraeruginosa PA7
EC: 2.8.1.7
Copies in the complex: 2

Function:
Master enzyme that delivers sulfur to a number of partners involved in Fe-S cluster assembly, tRNA modification or cofactor biosynthesis. Catalyzes the removal of elemental sulfur atoms from cysteine to produce alanine. Functions as a sulfur delivery protein for Fe-S cluster synthesis onto IscU, an Fe-S scaffold assembly protein, as well as other S acceptor proteins.

Reactions catalysed:
L-Cysteine + an [L-cysteine desulfurase] L-cysteine persulfide => an [L-cysteine desulfurase] L-cysteine persulfide + L-Alanine